Relations of Homo sapiens MYBPH in Comparative Toxicogenomics Database, through Pathway Commons
This database curates links between chemicals and genes. Its gene-to-gene pairs are inferred by rule, often only because both genes are linked to the same chemical, so the cited papers may not show a direct effect.

MYBPH has its state changed by ABCC1 [PMID 12018890, 23052202, 26598702]; AQP9 [PMID 15336539, 16968895, 19100828, 23563754, 25953102, 26598702]; CSF3 [PMID 22940758, 26598702]; SLC2A1 [PMID 17064664, 26598702].
MYBPH is affected by Arsenic Trioxide [PMID 26598702]; BKM120 [PMID 36139627]; Resveratrol [PMID 23557933]; S-(1,2-dichlorovinyl)-L-cysteine [PMID 35811015]; all-trans-retinoic acid [PMID 16054129]; benzo[a]pyrene [PMID 27901495, 32234424, 34015484]; bisphenol A [PMID 27156127]; cadmium atom [PMID 24376830]; carmustine [PMID 15980968]; cisplatin [PMID 27594783]; hydrogen peroxide [PMID 20044591]; lipopolysaccharide [PMID 35811015]; simvastatin [PMID 17183729]; sotorasib [PMID 36139627]; trametinib [PMID 36139627]; valproic acid [PMID 29154799].
MYBPH is in a complex with ESR1.